Organism: Arabidopsis thaliana
Source: PlantGSEA

Genes (12):
AGT, AOAT2, EDA36, GGT1, SHM1, SHM2, SHM3, SHM4, SHM6, SHM7, THA1, THA2

Gene list: GLYCINE_BIOSYNTHESIS
glycine biosynthesis
Collection: other
